Organisms with evidence: Escherichia coli str. K-12 substr. MG1655, Homo sapiens, Pseudomonas deceptionensis, Rattus norvegicus, Saccharomyces cerevisiae, Salmonella enterica subsp. enterica serovar Typhimurium str. LT2, Methanococcus aeolicus, Cupriavidus necator H16, Methanothermobacter thermautotrophicus, Pseudomonas aeruginosa
Source: MetaCyc

Reactions in order:
1. L-threonine => (2Z)-2-aminobut-2-enoate + H2O
   enzyme: threonine dehydratase [Escherichia coli], encoded by tdcB (b3117); cofactors: pyridoxal 5'-phosphate; activated by AMP (allosteric); inhibited by 2-oxobutanoate (competitive), a 2-oxo acid, glyoxylate, D-serine (competitive), pyruvate, D-threonine (competitive); located in cytosol
   enzyme: threonine deaminase [Escherichia coli], encoded by ilvA (b3772); cofactors: pyridoxal 5'-phosphate; activated by L-valine; inhibited by L-isoleucine, L-leucine, L-cysteine, isoleucine tetrazole, D-cysteine; located in cytosol
   enzyme: threonine deaminase [Homo sapiens], encoded by SDS (P20132), SDSL (Q96GA7)
2. (2Z)-2-aminobut-2-enoate => 2-iminobutanoate (spontaneous)
   enzyme: Cystathionine gamma-lyase [Homo sapiens], encoded by CTH (P32929)
   enzyme: L-serine dehydratase/L-threonine deaminase [Homo sapiens], encoded by SDS (P20132)
   enzyme: Serine dehydratase-like [Homo sapiens], encoded by SDSL (Q96GA7)
   enzyme: L-threonine dehydratase catabolic TdcB [Escherichia coli], encoded by tdcB (b3117); located in cytosol
   enzyme: L-threonine dehydratase biosynthetic IlvA [Escherichia coli], encoded by ilvA (b3772); located in cytosol
   enzyme: L-methionine gamma-lyase [Pseudomonas deceptionensis], encoded by megL (SAMN04489800_2602)
   enzyme: Cystathionine gamma-synthase [Escherichia coli], encoded by metB (b3939); located in cytosol
   enzyme: Cystathionine gamma-lyase [Rattus norvegicus], encoded by Cth (P18757)
   enzyme: Cystathionine gamma-lyase [Saccharomyces cerevisiae], encoded by CYS3 (YAL012W)
3. 2-iminobutanoate + H2O => 2-oxobutanoate + ammonium (EC 3.5.99.10; spontaneous)
   enzyme: 2-iminobutanoate deaminase [Salmonella enterica], encoded by ridA (STM4458)
   follows step 1
4. H+ + pyruvate + 2-oxobutanoate => (S)-2-aceto-2-hydroxybutanoate + CO2 (EC 2.2.1.6)
   enzyme: pyruvate:2-oxobutanoate acetaldehydetransferase (decarboxylating) [Methanococcus aeolicus], encoded by ilvB (O08353) + ilvN (O08354)
   enzyme: acetohydroxybutanoate synthase [Escherichia coli], encoded by ilvB (b3671) + ilvN (b3670); cofactors: thiamine diphosphate, FAD, Mg2+; inhibited by L-valine; located in cytosol
   enzyme: (S)-2-aceto-2-hydroxybutanoate synthase [Ralstonia eutropha], encoded by ilvH (Q0KCU3) + ilvB (Q0KCU4)
   enzyme: acetohydroxybutanoate synthase [Escherichia coli], encoded by ilvM (b3769); cofactors: FAD, thiamine diphosphate; inhibited by L-valine, L-leucine; located in cytosol
   enzyme: acetohydroxybutanoate synthase [Escherichia coli], encoded by ilvI (b0077) + ilvH (b0078); cofactors: thiamine diphosphate, Mg2+, FAD; inhibited by L-valine, L-leucine; located in cytosol
   enzyme: 2-aceto-2-hydroxy-butyrate synthase [Escherichia coli], encoded by ilvG (b4488)
   follows step 1
5. H+ + (S)-2-aceto-2-hydroxybutanoate + NADPH => (R)-2,3-dihydroxy-3-methylpentanoate + NADP+ (EC 1.1.1.86)
   enzyme: (R)-2,3-dihydroxy-3-methylpentanoate:NADP+ oxidoreductase (isomerizing) [Escherichia coli], encoded by ilvC (b3774); located in cytosol
   enzyme: (R)-2,3-dihydroxy-3-methylpentanoate isomeroreductase [Ralstonia eutropha], encoded by ilvC (H16_A1037)
6. (R)-2,3-dihydroxy-3-methylpentanoate => (S)-3-methyl-2-oxopentanoate + H2O (EC 4.2.1.9)
   enzyme: 2,3-dihydroxy-3-methylvalerate hydro-lyase [Escherichia coli], encoded by ilvD (b3771); cofactors: a [4Fe-4S] iron-sulfur cluster; inhibited by sodium fluoride, p-chloromercuribenzoate; located in cytosol
   enzyme: dihydroxy-acid dehydratase [Methanothermobacter thermautotrophicus], encoded by ilvDD (MTH_1449)
   enzyme: 2,3-dihydroxy-3-methylvalerate hydro-lyase, gene not recorded (protein dihydroxy acid dehydratase subunit); cofactors: an iron-sulfur cluster, Fe2+, Co2+, Ni2+; inhibited by hydrogen cyanide, oxygen, Cu2+
   enzyme: (R)-2,3-dihydroxy-3-methylpentanoate dehydratase [Ralstonia eutropha], encoded by ilvD (Q0K7F8)
   enzyme: 2,3-Dihydroxy-3-methylvalerate dehydratase [Methanococcus aeolicus], encoded by ilvD
7. L-glutamate + (S)-3-methyl-2-oxopentanoate <=> L-isoleucine + 2-oxoglutarate (EC 2.6.1.42)
   enzyme: L-isoleucine:2-oxoglutarate aminotransferase [Saccharomyces cerevisiae], encoded by BAT1 (YHR208W)
   enzyme: branched-chain-amino-acid aminotransferase [Methanothermobacter thermautotrophicus], encoded by ilvE (MTH_1430); cofactors: pyridoxal 5'-phosphate
   enzyme: isoleucine transaminase [Escherichia coli], encoded by ilvE (b3770); cofactors: pyridoxal 5'-phosphate; located in cytosol
   enzyme: L-isoleucine:2-oxoglutarate aminotransferase [Pseudomonas aeruginosa], encoded by ilvE (PA5013); cofactors: pyridoxal 5'-phosphate
   enzyme: L-isoleucine:2-oxoglutarate aminotransferase [Methanococcus aeolicus], encoded by ilvE (A6UWA0)

Genes (21): tdcB, ilvA, SDS, SDSL, CTH, megL, metB, Cth, CYS3, ridA, ilvB, ilvN, ilvH, ilvM, ilvI, ilvG, ilvC, ilvD, ilvDD, BAT1, ilvE

This is the pathway L-isoleucine biosynthesis I (from threonine)

Identifier: ILEUSYN-PWY
Pathway class: L-isoleucine Biosynthesis
Part of: superpathway of branched chain amino acid biosynthesis; superpathway of L-isoleucine biosynthesis I; superpathway of L-threonine metabolism
Linked pathways: L-threonine -> L-threonine biosynthesis
Expected taxonomic range: Eukaryota; Bacteria
Key reactions: threonine deaminase
